MNXR108912: 3'-phosphoadenylylsulfate:UDP-N-acetyl-D-galactosamine-4-sulfate 6-sulfotransferase

Reaction: adenosine 3',5'-bisphosphate + H(+) + UDP-N-acetyl-alpha-D-galactosamine 4,6-bissulfate = 3'-phosphoadenylyl sulfate + UDP-N-acetyl-alpha-D-galactosamine 4-sulfate
Mass and charge balanced.
Compounds:
- adenosine 3',5'-bisphosphate (MNXM1103458; chebi:58343), C10H11N5O10P2, charge -4, SMILES NC1=NC=NC2=C1N=CN2[C@@H]1O[C@H](COP(=O)([O-])[O-])[C@@H](OP(=O)([O-])[O-])[C@H]1O
- H(+) (MNXM1; mnx:PROTON), H, charge 1, SMILES [H+]
- UDP-N-acetyl-alpha-D-galactosamine 4,6-bissulfate (MNXM4127; chebi:132115), C17H23N3O23P2S2, charge -4, SMILES CC(=O)N[C@H]1[C@@H](OP(=O)([O-])OP(=O)([O-])OC[C@H]2O[C@@H](N3C=CC(=O)NC3=O)[C@H](O)[C@@H]2O)O[C@H](COS(=O)(=O)[O-])[C@H](OS(=O)(=O)[O-])[C@@H]1O
- 3'-phosphoadenylyl sulfate (MNXM1104555; chebi:58339), C10H11N5O13P2S, charge -4, SMILES NC1=NC=NC2=C1N=CN2[C@@H]1O[C@H](COP(=O)([O-])OS(=O)(=O)[O-])[C@@H](OP(=O)([O-])[O-])[C@H]1O
- UDP-N-acetyl-alpha-D-galactosamine 4-sulfate (MNXM4128; chebi:132114), C17H24N3O20P2S, charge -3, SMILES CC(=O)N[C@H]1[C@@H](OP(=O)([O-])OP(=O)([O-])OC[C@H]2O[C@@H](N3C=CC(=O)NC3=O)[C@H](O)[C@@H]2O)O[C@H](CO)[C@H](OS(=O)(=O)[O-])[C@@H]1O
EC numbers: 2.8.2.7 (UDP-N-acetylgalactosamine-4-sulfate sulfotransferase)

The same reaction in each source database:
- KEGG R04476 (3'-phosphoadenylylsulfate:UDP-N-acetyl-D-galactosamine-4-sulfate 6-sulfotransferase): 3'-Phosphoadenylyl sulfate + UDP-N-acetyl-D-galactosamine 4-sulfate <=> Adenosine 3',5'-bisphosphate + UDP-N-acetyl-D-galactosamine 4,6-bissulfate
- MetaCyc 2.8.2.7-RXN: 3'-phosphoadenylyl-sulfate + UDP-N-acetyl-D-galactosamine 4-sulfate => adenosine 3',5'-bisphosphate + UDP-N-acetyl-D-galactosamine 4,6-bissulfate + H+
- Rhea 14337: UDP-N-acetyl-alpha-D-galactosamine 4-sulfate + 3'-phosphoadenylyl sulfate = UDP-N-acetyl-alpha-D-galactosamine 4,6-bissulfate + adenosine 3',5'-bisphosphate + H(+)
- ModelSEED rxn03088 (3'-Phosphoadenylylsulfate:UDP-N-acetyl-D-galactosamine-4-sulfate 6-sulfotransferase; 3'-Phosphoadenylylsulfate:UDP-N-acetyl-D-galactosamine-4-sulfate; 3'-phosphoadenylyl-sulfate:UDP-N-acetyl-D-galactosamine-4-sulfate 6-sulfotransferase; 6-sulfotransferase; R04476; UDP-N-acetylgalactosamine-4-sulfate sulfotransferase; uridine diphospho-N-acetylgalactosamine 4-sulfate sulfotransferase; uridine diphosphoacetylgalactosamine 4-sulfate sulfotransferase): 3-phosphoadenylylsulfate + UDP-N-acetyl-D-galactosamine 4-sulfate = Adenosine 3-5-bisphosphate + H+ + UDP-N-acetyl-D-galactosamine 4,6-bissulfate
